6,7-dimethyl-8-ribityllumazine synthase (gene RIBH, UniProt A6L8H3, HMDBP13880); also called DMRL synthase, LS, Lumazine synthase

Organism: Parabacteroides distasonis ATCC 8503
EC: 2.5.1.78
Specific function: Catalyzes the formation of 6,7-dimethyl-8-ribityllumazine by condensation of 5-amino-6-(D-ribitylamino)uracil with 3,4-dihydroxy-2-butanone 4-phosphate. This is the penultimate step in the biosynthesis of riboflavin.
Domains: DMRL_synthase (PF00885)

Associated metabolites:
Lumazine

Pathways:
Biosynthesis of cofactors (map01240); Biosynthesis of secondary metabolites (map01110); riboflavin biosynthesis; Riboflavin metabolism (map00740)

Gene Ontology:
Biological process: riboflavin biosynthetic process
Cellular component: riboflavin synthase complex
Molecular function: 6,7-dimethyl-8-ribityllumazine synthase activity

References:
PMID 17579514